Thioredoxin, Glutaredoxin and Peroxiredoxin

Organism: Plasmodium falciparum 3D7
Source: Malaria Parasite Metabolic Pathways (MPMP)

Category: Biochemistry > Redox Metabolism

Roles in the map and the genes that fill them:
- Glutaredoxin (EC 1.8.4.2): PF3D7_0306300 (glutaredoxin 1); PF3D7_0606900 (glutaredoxin-like protein)
- Glutathione reductase (EC 1.8.1.7): PF3D7_1419800 (glutathione reductase)
- Peroxiredoxin (EC 1.11.1.15): PF3D7_0304500 (1-cys-glutaredoxin-like protein-1); PF3D7_0709200 (Cg6 protein glutaredoxin-like protein); PF3D7_0729200 (1-cys peroxiredoxin); PF3D7_1027300 (peroxiredoxin merozoite capping protein 1); PF3D7_1212000 (glutathione peroxidase-like thioredoxin peroxidase); PF3D7_1215000 (thioredoxin peroxidase 2); PF3D7_1438900 (thioredoxin peroxidase 1)
- Thioredoxin: PF3D7_0303600 (plasmoredoxin); PF3D7_0717900 (thioredoxin-like protein); PF3D7_0916100 (thioredoxin 3); PF3D7_0919300 (thioredoxin-like protein 1, putative); PF3D7_0925500 (thioredoxin-like protein 2); PF3D7_1345100 (thioredoxin 2); PF3D7_1457200 (thioredoxin 1)
- thioredoxin: PF3D7_1124200 (thioredoxin-like protein, putative); PF3D7_1230100 (thioredoxin-like associated protein 1, putative); PF3D7_1318600 (thioredoxin, putative)
- Thioredoxin reductase (EC 1.8.1.9): PF3D7_0923800 (thioredoxin reductase)
- thioredoxin, putative: PF3D7_1104400 (thioredoxin-like mero protein)
- thioredoxin-like protein, putative: PF3D7_0529100; PF3D7_1013700
